Organism: Escherichia coli (strain SMS-3-5 / SECEC)

Member: Bifunctional protein FolD, gene folD (EcSMS35_0574), UniProt B1LKE8, EC 1.5.1.5, 3.5.4.9
  (6R)-5,10-methylene-5,6,7,8-tetrahydrofolate + NADP(+) = (6R)-5,10-methenyltetrahydrofolate + NADPH [RHEA:22812]
  (6R)-5,10-methenyltetrahydrofolate + H2O = (6R)-10-formyltetrahydrofolate + H(+) [RHEA:23700]
  Function: Catalyzes the oxidation of 5,10-methylenetetrahydrofolate to 5,10-methenyltetrahydrofolate and then the hydrolysis of 5,10-methenyltetrahydrofolate to 10-formyltetrahydrofolate.
  Evidence for the pathway: by sequence model
Member: Serine hydroxymethyltransferase, gene glyA (EcSMS35_2704), UniProt B1LNK7, EC 2.1.2.1
  (6R)-5,10-methylene-5,6,7,8-tetrahydrofolate + glycine + H2O = (6S)-5,6,7,8-tetrahydrofolate + L-serine [RHEA:15481]
  Cofactors: pyridoxal 5'-phosphate
  Location: Cytoplasm
  Function: Catalyzes the reversible interconversion of serine and glycine with tetrahydrofolate (THF) serving as the one-carbon carrier. This reaction serves as the major source of one-carbon groups required for the biosynthesis of purines, thymidylate, methionine, and other important biomolecules. Also exhibits THF-independent aldolase activity toward beta-hydroxyamino acids, producing glycine and aldehydes, via a retro-aldol mechanism.
  Evidence for the pathway: by sequence model

Pathway: tetrahydrofolate interconversion (one-carbon metabolism) in Escherichia coli (strain SMS-3-5 / SECEC).
